2-ethylhexyl salicylate
Homo sapiens, Comparative Toxicogenomics Database, MeSH C103422

2-ethylhexyl salicylate results in decreased activity of protein:
- HSD3B1 (PMID 39159849)

2-ethylhexyl salicylate results in increased activity of protein:
- NR1I3 (PMID 28927721)
